SLC2A4
Organism: Homo sapiens
Protein name: Solute carrier family 2, facilitated glucose transporter member 4

Ligands in cell-cell communication lists:
1. D-Glucose: listed by MEBOCOST; metabolite transporter
2. Dehydroascorbic acid: listed by MEBOCOST; metabolite transporter
3. Ethanol: listed by MetaLinksDB; metabolite inhibition; score 902
4. Glucosamine: listed by MEBOCOST; metabolite transporter